Pathway figure: The Hippo signaling network and its biological functions
Paper: The Hippo signaling network and its biological functions. Jyoti R. Misra, et al. Annu Rev Genet. 2018 Nov 23;52:65-87. PMC6322405, F2
Automatic matches of the figure's words to Homo sapiens gene names (unchecked): YY1AP1, SGMS1, NMUR1

Caption: Several upstream factors that influence the activation of the core Hippo pathway kinases and YAP are shown, for details see text.
